Class: enzyme

Ligands:
- Approved drug: bambuterol (inhibitor, inhibition, selective; pIC50 8.5; human; PMID 12675140)
- Approved drug: physostigmine (inhibitor, inhibition, family selective; pIC50 7.6-7.8; human; PMID 16570913)
- Approved drug: pyridostigmine (inhibitor, inhibition; pIC50 6.1; human; PMID 20627738)
- Approved drug: rivastigmine (inhibitor, inhibition; pIC50 7.4; human; PMID 16570913)
- Approved drug: tacrine (inhibitor, inhibition; pKi 7.2; human; PMID 18479118)

Target: butyrylcholinesterase
Family: Acetylcholine turnover; Hydrolases & Lipases
Genes: human BCHE; mouse Bche; rat Bche